hmx3a (ZFIN:ZDB-GENE-001020-1)
GO-CAM causal activity model. Organism: Danio rerio.

Annotated activities:
- hmx3a acts causally upstream of or within inner ear morphogenesis [mutant phenotype: PMID 31022185]
- hmx3a acts causally upstream of or within posterior lateral line development [genetic interaction: PMID 20043901]